Pathway: coenzyme A biosynthesis
Organism: Pseudomonas fluorescens (strain ATCC BAA-477 / NRRL B-23932 / Pf-5)

Class: Cofactor biosynthesis

Sub-pathway: CoA from (R)-pantothenate
Step 4 of 5: Phosphopantetheine adenylyltransferase, gene coaD (PFL_5868), UniProt Q4K4A7, EC 2.7.7.3
  (R)-4'-phosphopantetheine + ATP + H(+) = 3'-dephospho-CoA + diphosphate [RHEA:19801]
  Cofactors: Mg(2+)
  Location: Cytoplasm
  Function: Reversibly transfers an adenylyl group from ATP to 4'-phosphopantetheine, yielding dephospho-CoA (dPCoA) and pyrophosphate.
  Evidence for the pathway: by sequence model
Step 5 of 5: Dephospho-CoA kinase, gene coaE (PFL_5290), UniProt Q4K5X1, EC 2.7.1.24
  3'-dephospho-CoA + ATP = ADP + CoA + H(+) [RHEA:18245]
  Location: Cytoplasm
  Function: Catalyzes the phosphorylation of the 3'-hydroxyl group of dephosphocoenzyme A to form coenzyme A.
  Evidence for the pathway: by sequence model
